Pathway figure: Conceptual model for interspecies hydrogen transfer between Ca
Paper: Active methylotrophic methanogenesis by a microbial consortium enriched from a terrestrial meteorite impact crater. Femke van Dam, et al. mBio. 2026 Jan;17(1). PMC12802149, F5

Caption: Conceptual model for interspecies hydrogen transfer between Ca. Methanogranum gryphiswaldense and Acetobacterium sp. KB-1. The hydrogen generated through ethanol oxidation is partly used for hydrogen-dependent methanogenesis and partly used for the Wood-Ljungdahl pathway (WLP), indicated by red dashed arrows. The genes (in green) were all identified in the transcripts, except for pta and mvhA that were identified in the genome
